microRNA: hsa-miR-548aq-3p
Species: Homo sapiens
Database: miRTarBase
Content: experimentally tested microRNA to target interactions; genes are those of the organism named

Weak evidence from HITS-CLIP, PMID 19536157 (12):
CCBE1, CKS2, DGKE, G2E3, LAMTOR1, PKIA, PPIP5K2, SNX12, TMLHE, WTIP, ZNF460, ZNF749

Weak evidence from HITS-CLIP, PMID 21572407 (1):
- MRPS10 (mitochondrial ribosomal protein S10)

Weak evidence from HITS-CLIP, PMID 23313552 (21):
- DGS2 (DiGeorge syndrome/velocardiofacial syndrome complex 2)
- ELAPOR1 (endosome-lysosome associated apoptosis and autophagy regulator 1)
- HHIP (hedgehog interacting protein)
- HYCC2 (hyccin PI4KA lipid kinase complex subunit 2)
- ITPRIPL2 (ITPRIP like 2)
- KCNJ15 (potassium inwardly rectifying channel subfamily J member 15)
- LONRF3 (LON peptidase N-terminal domain and ring finger 3)
- MAP3K1 (mitogen-activated protein kinase kinase kinase 1)
- MRO (maestro)
- NHLRC2 (NHL repeat containing 2)
- RPL10A (ribosomal protein L10a)
- RSRC1 (arginine and serine rich coiled-coil 1)
- SCIMP (SLP adaptor and CSK interacting membrane protein)
- SEMA4D (semaphorin 4D)
- SOAT1 (sterol O-acyltransferase 1)
- TJP1 (tight junction protein 1)
- TOR1AIP2 (torsin 1A interacting protein 2)
- TRIM45 (tripartite motif containing 45)
- XRN2 (5'-3' exoribonuclease 2)
- ZFHX3 (zinc finger homeobox 3)
- ZNF574 (zinc finger protein 574)

Weak evidence from HITS-CLIP, PMID 23824327 (80):
ADAM17, AMPD3, ANAPC16, ARLN, ASAP2, ASH1L, ATF6B, BTBD3, CCDC117, CCDC158, CD300LD-AS1, CD59, CDC14B, CDKL2, CLN8, CLNK, CTDSPL2, CTNNA3, CXCR5, EMP2, ENAH, ESR1, ETV3, FAXC, FDX1,
FUNDC2, GBP6, GGCX, GIN1, GMPR, GRIK4, HINT1, IFT56, IGF2BP1, INTU, KCNK10, KDM5A, LIMD1, LMBR1, LNPK, MEF2C, MICA, NHSL1, NUDCD3, NUDT21, OXSR1, PDCD4, PDGFRA, PGM2, PKN2,
PLXNA4, PNRC1, PPP2R5E, PSPC1, RESF1, RNF2, SERBP1, SIX4, SLC25A11, SLCO3A1, SPATS2L, STX4, SUB1, SYT2, TCF24, TRMT9B, UFM1, UNC93A, VCAM1, VDR, XKR6, ZBTB10, ZIC2, ZNF280B, ZNF566,
ZNF581, ZNF583, ZNF608, ZNF99, ZYG11B

Weak evidence from HITS-CLIP, PMID 24906430 (2):
ATP9A ZRANB1

Weak evidence from HITS-CLIP, PMID 27418678 (6):
- GNPTAB (N-acetylglucosamine-1-phosphate transferase subunits alpha and beta)
- IGSF9 (immunoglobulin superfamily member 9)
- KIF1B (kinesin family member 1B)
- KLHDC10 (kelch domain containing 10)
- MAPKAPK5 (MAPK activated protein kinase 5)
- ZNF607 (zinc finger protein 607)

Weak evidence from PAR-CLIP, HITS-CLIP, PMID 21572407 (1):
- SPRY1 (sprouty RTK signaling antagonist 1)

Weak evidence from PAR-CLIP, PMID 20371350 (21):
ARID1A, ATF7IP, DDX21, DEPDC1B, EIF2S2, GRB2, GSKIP, HOXA9, KHSRP, MKNK2, MPZL1, MTMR3, NRBF2, OTUD4, PHF19, PSAT1, RPS16, SKI, TENT4A, TGFBR3, TMEM64

Weak evidence from PAR-CLIP, PMID 21572407 (32):
ALG1, ARF1, ARK2N, CBFB, CNIH1, DAZAP1, DYNC1LI2, FHIP2A, GPC4, GTF2B, HNRNPU, LLGL2, MFAP3, MOB1B, MTF2, PDZD8, RAB5IF, RECK, RGPD4, SLC25A43, SLC35D1, SNCB, SPC25, SPPL3, SYNCRIP,
TM7SF3, TSPAN3, TVP23C, VEZF1, YY2, ZNF829, ZSCAN12

Weak evidence from PAR-CLIP, PMID 22012620 (20):
- CABLES1 (Cdk5 and Abl enzyme substrate 1)
- COL4A3 (collagen type IV alpha 3 chain)
- ELK3 (ETS transcription factor ELK3)
- ERI1 (exoribonuclease 1)
- FANCC (FA complementation group C)
- FBLN2 (fibulin 2)
- HAS3 (hyaluronan synthase 3)
- ICOSLG (inducible T cell costimulator ligand)
- MGARP (mitochondria localized glutamic acid rich protein)
- MKRN3 (makorin ring finger protein 3)
- PTBP3 (polypyrimidine tract binding protein 3)
- RASGEF1A (RasGEF domain family member 1A)
- SAR1B (secretion associated Ras related GTPase 1B)
- SEMA4F (ssemaphorin 4F)
- TBC1D22B (TBC1 domain family member 22B)
- TMEM18 (transmembrane protein 18)
- TRIM72 (tripartite motif containing 72)
- TRUB1 (TruB pseudouridine synthase family member 1)
- ZNF100 (zinc finger protein 100)
- ZNF81 (zinc finger protein 81)

Weak evidence from PAR-CLIP, PMID 22100165 (39):
- ABHD2 (abhydrolase domain containing 2, acylglycerol lipase)
- ACSL3 (acyl-CoA synthetase long chain family member 3)
- ADAMTS5 (ADAM metallopeptidase with thrombospondin type 1 motif 5)
- CCDC9B (coiled-coil domain containing 9B)
- CD1D (CD1d molecule)
- CHMP1B (charged multivesicular body protein 1B)
- COA8 (cytochrome c oxidase assembly factor 8)
- CRNKL1 (crooked neck pre-mRNA splicing factor 1)
- DENND4C (DENN domain containing 4C)
- DNAAF3 (dynein axonemal assembly factor 3)
- EXD2 (exonuclease 3'-5' domain containing 2)
- EXOC2 (exocyst complex component 2)
- FOXN2 (forkhead box N2)
- FRMD5 (FERM domain containing 5)
- GABRB3 (gamma-aminobutyric acid type A receptor subunit beta3)
- GJD3 (gap junction protein delta 3)
- GPC5 (glypican 5)
- GSR (glutathione-disulfide reductase)
- HAUS6 (HAUS augmin like complex subunit 6)
- HSBP1 (heat shock factor binding protein 1)
- HSPA14 (heat shock protein family A (Hsp70) member 14)
- ILDR1 (immunoglobulin like domain containing receptor 1)
- IMP3 (IMP U3 small nucleolar ribonucleoprotein 3)
- LMAN1 (lectin, mannose binding 1)
- MTPAP (mitochondrial poly(A) polymerase)
- P2RY10 (P2Y receptor family member 10)
- PALM2AKAP2 (PALM2 and AKAP2 fusion)
- PGK1 (phosphoglycerate kinase 1)
- PTPRG (protein tyrosine phosphatase receptor type G)
- RABIF (RAB interacting factor)
- RCC2 (regulator of chromosome condensation 2)
- SNAI2 (snail family transcriptional repressor 2)
- ST6GAL2 (ST6 beta-galactoside alpha-2,6-sialyltransferase 2)
- TEX55 (testis expressed 55)
- TMCC3 (transmembrane and coiled-coil domain family 3)
- TNFAIP3 (TNF alpha induced protein 3)
- TNFSF15 (TNF superfamily member 15)
- ZC3HAV1L (ZC3HAV1 like)
- ZNF207 (zinc finger protein 207)

Weak evidence from PAR-CLIP, PMID 22291592 (1):
ZNF652

Weak evidence from PAR-CLIP, PMID 23446348 (17):
PSMA2, FBXL13, PURA, AMER1, HES7, ZNF620, MRGBP, MYBPC1, ID4, YES1, NHLRC3, HMGN2, MYO6, EIF1AX, BCAT1, RARB, SSU72

Weak evidence from PAR-CLIP, PMID 23592263 (21):
SKIL M6PR FEM1C IGF2BP3 KANSL1 RHOB HSPA5 CDKN1B ABCE1 NEK7 GRK2 WEE1 TM9SF3 UGCG IER2 SLC71A2 BMAL1 SOX4 TSC22D2 POGK SUZ12

Weak evidence from PAR-CLIP, PMID 24398324 (3):
KRAS, CELSR3, HSPA1B

Weak evidence from PAR-CLIP, PMID 26701625 (4):
GATM, HMGB1, PHF12, SLC16A1

Weak evidence from PAR-CLIP, PMID 27292025 (12):
- CAMLG (calcium modulating ligand)
- CAPZA1 (capping actin protein of muscle Z-line subunit alpha 1)
- CNNM3 (cyclin and CBS domain divalent metal cation transport mediator 3)
- HCFC1 (host cell factor C1)
- IL6R (interleukin 6 receptor)
- PF4 (platelet factor 4)
- PHAF1 (phagophore assembly factor 1)
- PHB2 (prohibitin 2)
- PTPRB (protein tyrosine phosphatase receptor type B)
- RIMS4 (regulating synaptic membrane exocytosis 4)
- SUGT1 (SGT1 assembly cochaperone of MIS12 kinetochore complex)
- TRIM35 (tripartite motif containing 35)
